# geranyl-diphosphate diphosphate-lyase [cyclizing, (+)-car-3-ene-forming]
KEGG reaction R09963

Equation
Geranyl diphosphate <=> (+)-3-Carene + Diphosphate

Compounds
Diphosphate (C00013, H4P2O7)
Geranyl diphosphate (C00341, C10H20O7P2)
(+)-3-Carene (C11382, C10H16)

Substrate-product pairs
Geranyl diphosphate / (+)-3-Carene (RC02789)

Pathways
Monoterpenoid biosynthesis (map00902)
Metabolic pathways (map01100)
Biosynthesis of secondary metabolites (map01110)

Enzymes
(+)-car-3-ene synthase (EC 4.2.3.107)

Orthologs
(+)-car-3-ene synthase (K21938)

Cross-references
RHEA: 32542
